MNXR201011: reaction in the MetaNetX namespace

Reaction: 1,2-diacyl-sn-glycero-3-phospho-L-serine-N-glycine (MNXM1133707) + [protein]-C-terminal L-amino acid (MNXM1563238) = [protein]-C-terminal L-amino acid-glycyl-phosphatidylserine (MNXM1563233) + H2O (WATER)
Not balanced or not checked.
Compounds:
- 1,2-diacyl-sn-glycero-3-phospho-L-serine-N-glycine (MNXM1133707; chebi:176543), C10H14N2O11P*2, charge -1, SMILES [*]C(=O)OC[C@H](COP(=O)([O-])OC[C@H](NC(=O)C[NH3+])C(=O)[O-])OC([*])=O
- [protein]-C-terminal L-amino acid (MNXM1563238; rheaG:17349)
- [protein]-C-terminal L-amino acid-glycyl-phosphatidylserine (MNXM1563233; rheaG:17326)
- H2O (WATER; mnx:WATER), H2O, charge 0, SMILES [H]O[H]

The same reaction in each source database:
- Rhea 67912: [protein]-C-terminal L-amino acid-glycyl-phosphatidylserine + H2O = 1,2-diacyl-sn-glycero-3-phospho-L-serine-N-glycine + [protein]-C-terminal L-amino acid
